# PIGT, phosphatidylinositol glycan anchor biosynthesis, class T (Homo sapiens)

Lipid-related gene in the LIPID MAPS Proteome Database (LMP001664). Gene ID 51604. UniProt Q969N2.

Synonyms: MCAHS3; NDAP; PNH2
Map Location: 20q12-q13.12
Summary: This gene encodes a protein that is involved in glycosylphosphatidylinositol (GPI)-anchor biosynthesis. The GPI-anchor is a glycolipid found on many blood cells and serves to anchor proteins to the cell surface. This protein is an essential component of the multisubunit enzyme, GPI transamidase. GPI transamidase mediates GPI anchoring in the endoplasmic reticulum, by catalyzing the transfer of fully assembled GPI units to proteins. Alternatively spliced transcript variants encoding multiple isoforms have been observed for this gene. [provided by RefSeq, May 2012]
Disease: Multiple congenital anomalies-hypotonia-seizures syndrome 3 (MCAHS3) [MIM
Disease: Paroxysmal nocturnal hemoglobinuria 2 (PNH2) [MIM
Function: Component of the GPI transamidase complex. Essential for transfer of GPI to proteins, particularly for formation of carbonyl intermediates.
Pathway: Glycolipid biosynthesis; glycosylphosphatidylinositol- anchor biosynthesis.
Ptm: The disulfide bond between PIGK/GPI8 and PIGT is important for normal enzyme activity.
Similarity: Belongs to the PIGT family.
Subcellular Location: Endoplasmic reticulum membrane ; Single-pass type I membrane protein .
Subunit: Forms a complex with PIGK/GPI8, PIGS, PIGU and GPAA1/GAA1. Has a critical role in maintaining the complex by stabilizing the expression of GPAA1 and GPI8 and linking them to PIGS.
KEGG pathways: Glycosylphosphatidylinositol(GPI)-anchor biosynthesis; Metabolic pathways
Reactome pathways: Attachment of GPI anchor to uPAR
GO function: GPI-anchor transamidase activity (IEA)
GO process: attachment of GPI anchor to protein (TAS); cellular protein metabolic process (TAS); C-terminal protein lipidation (TAS); neuron apoptotic process (IEA); neuron differentiation (IEA); post-translational protein modification (TAS)
GO component: cytoplasmic membrane-bounded vesicle (IEA); endoplasmic reticulum membrane (TAS); GPI-anchor transamidase complex (TAS); integral component of endoplasmic reticulum membrane (NAS); membrane (IDA)
Domains: GPI transamidase component PIG-T